MNXR206995: reaction in the MetaNetX namespace

Reaction: Torasemide-M1 [side 1] + chloride [side 2] = Torasemide-M1 [side 2] + chloride [side 1]
Mass and charge balanced. Transport between compartments.

The same reaction in each source database:
- VMH TMDM1OATt: Chloride [extracellular] + Torasemide-M1 [cytosol] => Chloride [cytosol] + Torasemide-M1 [extracellular]
